Pathway figure: Noncanonical NFKB mediates the Suppressive Effect of Neutrophil Elastase on IL-8/CXCL8 by Inducing NKRF in Human Airway Smooth Muscle
Paper: Noncanonical NF-κB mediates the Suppressive Effect of Neutrophil Elastase on IL-8/CXCL8 by Inducing NKRF in Human Airway Smooth Muscle. Shu-Chuan Ho, et al. Sci Rep. 2017;7:44930. PMC5359717, F8
Automatic matches of the figure's words to Homo sapiens gene names (unchecked): MAP3K14, MAP4K4, CHUK, RELB, RELA, SYT1, GORASP1, WNK1, NKRF, CXCL8

Caption: In hASM (left panel), NE activates rapidly the non-canonical NIK/IKK1/RelB axis. Nuclear translocated RelB binds to the κB site in the NKRF promoter, transactivates and produces NKRF. Although NE stimulates the canonical IKK2/p65 pathway, the inducible NKRF bound at the IL-8/CXCL8 promoter abolishes the transcriptional activity of p65 NF-κB, leading to the suppression of IL-8/CXCL8. In A549 cells (right panel), a representative respiratory epithelial cell line, NE only stimulates the canonical NF-κB pathway. In the absence of inducible NKRF, p65 binds to the IL-8/CXCL8 promoter and transactivates it, leading to the enhanced production of IL-8/CXCL8.
